One subsystem of OptFlux repository model iTT548, a genome-scale metabolic model of an organism that the file does not name: 3 reactions and 3 genes.

1. glycerone-phosphate phosphate-lyase (methylglyoxal-forming), EC 4.2.3.3
   Dihydroxyacetone phosphate -> Orthophosphate + Methylglyoxal  (cytoplasm)
   Genes: TTC1443

2. Lactoylglutathione lyase, EC 4.4.1.5
   Methylglyoxal + glutathione -> Lactoylglutathione  (cytoplasm)
   Genes: TTC0449

3. hydroxyacylglutathione hydrolase, EC 3.1.2.6
   H2O + Lactoylglutathione -> Hydron + L-Lactate + glutathione  (cytoplasm)
   Genes: TTC0485

Genes: TTC0449, TTC0485, TTC1443

Subsystem: Methylglyoxal Metabolism